Reaction: H2O + Amylose <-> Amylose + Amylose (SABIO-RK)

Lactobacillus amylovorus: alpha-amylase (EC 3.2.1.1), Q48502. Source: Starch-binding domain affects catalysis in two Lactobacillus alpha-amylases (PMID 15640201).
  H2O + Amylose => Amylose + Amylose; rate law Michaelis-Menten; pH 5, 63 °C; concentration(Amylose) 0 to 40 mg/ml, concentration(unknown compound) 1e+04 M s^-1, kcat 1800 s^-1, kcat/Km(Amylose) 220 l g^-1 s^-1, Km(Amylose) 8 ± 0.5 mg/ml
Lactobacillus fermentum: alpha-amylase (EC 3.2.1.1).
  H2O + Amylose => Amylose; rate law Mixed noncompetitive inhibition; concentration(unknown compound) 2e-09 M, kcat/Km(Amylose) 1e+09 M^-1 s^-1, concentration(Amylose) 5e-08 to 5e-05 M, concentration(Acarbose) 0 to 6e-06 M, Ki(Acarbose) 1.73e-06 ± 1.5e-07 M, Ki(Acarbose) 5.27e-06 ± 2.41e-06 M, kcat 130 ± 3 s^-1, Km(Amylose) 1.3e-07 ± 1.1e-08 M
Lactobacillus fermentum: alpha-amylase (EC 3.2.1.1). Source: Isolation, characterization and inhibition by acarbose of the alpha-amylase from Lactobacillus fermentum: comparison with Lb. manihotivorans and Lb. plantarum amylases (PMID 12431403).
  Amylose + H2O => Amylose + Amylose; rate law Michaelis-Menten; concentration(unknown compound) 2e-09 M, Km(Amylose) 1.3e-07 ± 1.1e-08 M, kcat/Km(Amylose) 1e+09 M^-1 s^-1, kcat 130 ± 3 s^-1, concentration(Amylose) 3.8e-08 to 1.5e-06 M
Lactobacillus manihotivorans: alpha-amylase (EC 3.2.1.1), Q9XCV8. Source: Isolation, characterization and inhibition by acarbose of the alpha-amylase from Lactobacillus fermentum: comparison with Lb. manihotivorans and Lb. plantarum amylases (PMID 12431403).
  Amylose + H2O => Amylose + Amylose; inhibited by Acarbose; rate law Uncompetitive inhibition; concentration(Acarbose) 0 to 5e-06 M, concentration(unknown compound) 1e-09 M, kcat/Km(Amylose) 3.2e+09 M^-1 s^-1, concentration(Amylose) 5e-08 to 5e-05 M, Ki(Acarbose) 1.52e-06 ± 9e-08 M, Km(Amylose) 7e-08 ± 6e-09 M, kcat 225 ± 5 s^-1
  H2O + Amylose => Amylose + Amylose; rate law Michaelis-Menten; concentration(unknown compound) 1e-09 M, kcat 225 ± 5 s^-1, Km(Amylose) 7e-08 ± 6e-09 M, concentration(Amylose) 3.8e-08 to 1.5e-06 M, kcat/Km(Amylose) 3.2e+09 M^-1 s^-1
Lactobacillus plantarum: alpha-amylase (EC 3.2.1.1).
  Amylose + H2O => Amylose; rate law Uncompetitive inhibition; pH 5, 40 °C; Km(Amylose) 5.6e-08 ± 5e-09 M, concentration(unknown compound) 3e-10 M, kcat/Km(Amylose) 1.26e+10 M^-1 s^-1, Ki(Acarbose) 1.93e-06 ± 1.2e-07 M, concentration(Amylose) 5e-08 to 5e-05 M, kcat 706 ± 15 s^-1, concentration(Acarbose) 0 to 5e-06 M
  H2O + Amylose => Amylose; rate law Michaelis-Menten; kcat 706 ± 15 s^-1, kcat/Km(Amylose) 1.26e+10 M^-1 s^-1, Km(Amylose) 5.6e-08 ± 5e-09 M, concentration(Amylose) 3.8e-08 to 1.5e-06 M, concentration(unknown compound) 3e-10 M
Lactobacillus plantarum: alpha-amylase (EC 3.2.1.1), O06915. Source: Starch-binding domain affects catalysis in two Lactobacillus alpha-amylases (PMID 15640201).
  H2O + Amylose => Amylose + Amylose; rate law Michaelis-Menten; pH 5, 63 °C; concentration(unknown compound) 1e+04 M s^-1, kcat/Km(Amylose) 63 l g^-1 s^-1, concentration(Amylose) 0 to 40 mg/ml, kcat 320 s^-1, Km(Amylose) 5 ± 0.59 mg/ml
Vigna angularis: alpha-amylase (EC 3.2.1.1), Q7X9T1. Source: Purification, characteriziation, and sequence analysis of two alpha-amylase isoforms from azuki bean, Vignia angularis, showing different affinity towards beta-cyclodextrin sepharose (PMID 12834286).
  Amylose + H2O => Amylose + Amylose; tissue cotyledon; rate law Michaelis-Menten; pH 5.3, 37 °C; concentration(unknown compound) 3e-09 M, kcat 71.8 ± 9.8 s^-1, kcat/Km(Amylose) 635 l g^-1 s^-1, Km(Amylose) 0.113 ± 0.021 mg/ml, concentration(Amylose) 0.025 to 0.3 mg/ml
  H2O + Amylose => Amylose + Amylose; tissue cotyledon; rate law Michaelis-Menten; pH 5.2, 37 °C; kcat 55.5 ± 7 s^-1, concentration(Amylose) 0.025 to 0.3 mg/ml, Km(Amylose) 0.097 ± 0.013 mg/ml, kcat/Km(Amylose) 572 l g^-1 s^-1, concentration(unknown compound) 3e-09 M